A KEGG ortholog group

[Pathways]
  Peroxisome - yeast (map04149)

The ortholog described above: peroxisomal membrane protein LPX2
KEGG ortholog K28997
Symbol: LPX2
